TANGO2 (Homo sapiens): relations recorded in Comparative Toxicogenomics Database

TANGO2 is affected by 17beta-estradiol [PMID 20106945]; 2,3,7,8-tetrachlorodibenzodioxine [PMID 20106945, 21632981]; acrolein [PMID 32845096]; aflatoxin B1 [PMID 27153756]; all-trans-retinoic acid [PMID 33167477]; cyclosporin A [PMID 20106945, 25562108]; nickel sulfate [PMID 22714537]; ozone [PMID 32845096]; paracetamol [PMID 22230336, 29067470, 33387578]; quercetin [PMID 21632981]; sunitinib [PMID 31533062].